Enzyme: Epha4
Organism: Mus musculus
Source: iPTMnet
Note: the organism is that of the substrates

Substrates (phosphorylation sites) (1):
- Epha4 (Eph receptor A4): Y596 (UniProt); Y602 (UniProt); PMID 8622893, 18034455
